Transport, Extracellular in Homo sapiens
Subsystem of iAB_RBC_283, a genome-scale metabolic model of Homo sapiens. It holds 77 reactions and 42 genes.

1. 3-Methoxytyramine secretion via secretory vesicle (ATP driven)
   3 3-Methoxytyramine [cytosol] + 2 ATP [cytosol] + 2 H2O [cytosol] => 3 3-Methoxytyramine [extracellular space] + 2 ADP [cytosol] + 2 H+ [cytosol] + 2 Phosphate [cytosol]
   MetaNetX MNXR94930

2. 4-Pyridoxal secretion
   4-Pyridoxate [cytosol] + ATP [cytosol] + H2O [cytosol] => 4-Pyridoxate [extracellular space] + ADP [cytosol] + H+ [cytosol] + Phosphate [cytosol]
   MetaNetX MNXR95053

3. 5 Aminolevulinate transport in via proton symport
   5-Amino-4-oxopentanoate [extracellular space] + H+ [extracellular space] => 5-Amino-4-oxopentanoate [cytosol] + H+ [cytosol]
   MetaNetX MNXR95061

4. Acetaldehyde reversible transport
   Acetaldehyde [extracellular space] <=> Acetaldehyde [cytosol]
   MetaNetX MNXR95212

5. N-acetylneuraminate proton symport
   N-Acetylneuraminate [extracellular space] + H+ [extracellular space] => N-Acetylneuraminate [cytosol] + H+ [cytosol]
   Rhea 28990, 28989; MetaNetX MNXR95291

6. Acetate reversible transport via proton symport
   Acetate [extracellular space] + H+ [extracellular space] <=> Acetate [cytosol] + H+ [cytosol]
   MetaNetX MNXR95429

7. Adenine transport via diffusion
   Adenine [extracellular space] <=> Adenine [cytosol]
   Genes: Slc29a2_1_e
   MetaNetX MNXR95445

8. Adenosine facilated transport in cytosol
   Adenosine [extracellular space] <=> Adenosine [cytosol]
   Genes: Slc29a1_1_e
   MetaNetX MNXR95460

9. CAMP transport (ATP-dependent)
   ATP [cytosol] + CAMP [cytosol] + H2O [cytosol] => ADP [cytosol] + CAMP [extracellular space] + H+ [cytosol] + Phosphate [cytosol]
   Genes: Abcc4_1_e
   MetaNetX MNXR96448

10. Adrenaline (epinephrine) transport, uniport
   Adrenaline [extracellular space] <=> Adrenaline [cytosol]
   MetaNetX MNXR95489

11. CGMP transport (ATP-dependent)
   3',5'-Cyclic GMP [cytosol] + ATP [cytosol] + H2O [cytosol] => 3',5'-Cyclic GMP [extracellular space] + ADP [cytosol] + H+ [cytosol] + Phosphate [cytosol]
   Genes: Abcc4_1_e
   MetaNetX MNXR96659

12. Alanine-Sodium symporter
   L-Alanine [extracellular space] + Sodium [extracellular space] <=> L-Alanine [cytosol] + Sodium [cytosol]
   Genes: SLC7A3 or SLC38A4 or SLC38A1 or SLC7A1 or SLC6A14 or SLC38A2 or SLC7A2
   Rhea 29286, 29283; MetaNetX MNXR95692

13. Choline, sodium cotransport
   Choline [extracellular space] + Sodium [extracellular space] <=> Choline [cytosol] + Sodium [cytosol]
   Genes: SLC5A7
   MetaNetX MNXR96707

14. CO2 transporter via diffusion
   CO2 [extracellular space] <=> CO2 [cytosol]
   MetaNetX MNXR96810

15. CO transporter via diffusion
   Carbon monoxide [cytosol] <=> Carbon monoxide [extracellular space]
   MetaNetX MNXR96863

16. L-cysteine transport via diffusion (extracellular to cytosol)
   L-Cysteine [extracellular space] <=> L-Cysteine [cytosol]
   Genes: SLC43A2
   Rhea 29655, 29656; MetaNetX MNXR97029

17. D lactate transport via proton symport
   H+ [extracellular space] + D-Lactate [extracellular space] <=> H+ [cytosol] + D-Lactate [cytosol]
   Genes: SLC16A1
   MetaNetX MNXR97838

18. ARGtiDF
   L-Arginine [extracellular space] <=> L-Arginine [cytosol]
   Rhea 32145, 32143; MetaNetX MNXR95951

19. L-ascorbate transport via facilitated diffusion
   L-Ascorbate [extracellular space] <=> L-Ascorbate [cytosol]
   MetaNetX MNXR138070

20. Dehydroascorbate transport (uniport)
   Dehydroascorbate [extracellular space] <=> Dehydroascorbate [cytosol]
   Genes: Slc2a1_1_e
   MetaNetX MNXR97356

21. Dopamine uniport
   Dopamine [extracellular space] <=> Dopamine [cytosol]
   Genes: SLC22A2 or SLC22A2 or SLC22A3
   MetaNetX MNXR97758

22. Ethanolamine transport via diffusion  extracellular
   Ethanolamine [extracellular space] <=> Ethanolamine [cytosol]
   Rhea 32750, 32749; MetaNetX MNXR97974

23. Hydrogen peroxide transport via diffusion
   Hydrogen peroxide [extracellular space] <=> Hydrogen peroxide [cytosol]
   MetaNetX MNXR98640

24. Ammonia transport via proton antiport
   H+ [extracellular space] + Ammonium [cytosol] <=> H+ [cytosol] + Ammonium [extracellular space]
   Genes: Rhbg_1_e or Rhag_1_e
   MetaNetX MNXR101951

25. H2O transport via diffusion
   H2O [extracellular space] <=> H2O [cytosol]
   Genes: Slc5a1_1_e
   Rhea 29668, 29669; MetaNetX MNXR98641

26. Homocysteine transport (extracellular)
   L-Homocysteine [extracellular space] <=> L-Homocysteine [cytosol]
   MetaNetX MNXR100580

27. Hexadecanoate  n C160  transport in via uniport
   Hexadecanoate (n-C16:0) [extracellular space] <=> Hexadecanoate (n-C16:0) [cytosol]
   Rhea 45257, 45256; MetaNetX MNXR99101

28. Iron  II  transport
   Fe2+ [extracellular space] <=> Fe2+ [cytosol]
   Rhea 28488, 28487; MetaNetX MNXR99505

29. D-fructose transport in via uniport
   D-Fructose [extracellular space] <=> D-Fructose [cytosol]
   Genes: Slc2a8_1_e or Slc2a7_1_e or Slc2a11_1_e or Slc2a2_1_e or Slc2a5_1_e
   MetaNetX MNXR99663

30. Fumarate transport via diffusion (reversible)
   Fumarate [extracellular space] <=> Fumarate [cytosol]
   MetaNetX MNXR99715

31. L-Normetanephrine seceretion via secretory vesicle (ATP driven)
   2 ATP [cytosol] + 2 H2O [cytosol] + 3 L-Normetanephrine [cytosol] => 2 ADP [cytosol] + 2 H+ [cytosol] + 3 L-Normetanephrine [extracellular space] + 2 Phosphate [cytosol]
   MetaNetX MNXR102002

32. Hypoxanthine transport
   Hypoxanthine [extracellular space] <=> Hypoxanthine [cytosol]
   Genes: Slc29a2_1_e
   MetaNetX MNXR100749

33. Norepinephrine uniport
   Norepinephrine [extracellular space] <=> Norepinephrine [cytosol]
   Genes: SLC22A2 or SLC22A2 or SLC22A3
   MetaNetX MNXR102019

34. Galactose transport (uniport)
   D-Galactose [extracellular space] <=> D-Galactose [cytosol]
   Genes: Slc2a1_1_e or Slc2a3_1_e
   Rhea 34918, 34917; MetaNetX MNXR100025

35. Proton diffusion
   H+ [extracellular space] <=> H+ [cytosol]
   Rhea 34980, 34981; MetaNetX MNXR100765

36. Glucosamine transport (uniport)
   D-Glucosamine [extracellular space] <=> D-Glucosamine [cytosol]
   Genes: Slc2a4_1_e or Slc2a1_1_e
   MetaNetX MNXR100035

37. Glucose transport  uniport
   D-Glucose [extracellular space] <=> D-Glucose [cytosol]
   Genes: Slc2a3_1_e or Slc2a1_1_e or Slc2a4_1_e
   MetaNetX MNXR100188

38. Inosine transport (diffusion)
   Inosine [extracellular space] <=> Inosine [cytosol]
   Genes: Slc29a1_1_e
   MetaNetX MNXR100849

39. L lactate reversible transport via proton symport
   H+ [extracellular space] + L-Lactate [extracellular space] <=> H+ [cytosol] + L-Lactate [cytosol]
   Genes: SLC16A1
   Rhea 29418, 29415; MetaNetX MNXR101277

40. L-glutamine reversible transport via sodium symport
   L-Glutamine [extracellular space] + Sodium [extracellular space] => L-Glutamine [cytosol] + Sodium [cytosol]
   Genes: SLC38A4 or SLC38A1 or SLC6A14 or SLC38A2
   MetaNetX MNXR100261

41. Glycerol transport via channel
   Glycerol [cytosol] <=> Glycerol [extracellular space]
   Rhea 29676, 29678; MetaNetX MNXR100343

42. Leukotriene A4 transmembrane (homo sapiens) transport
   Leukotriene A4 cytosol [extracellular space] <=> Leukotriene A4 cytosol [cytosol]
   MetaNetX MNXR101044

43. Leukotriene B4 transmembrane (homo sapiens) transport
   Leukotriene B4(1-) [extracellular space] <=> Leukotriene B4(1-) [cytosol]
   MetaNetX MNXR101045

44. Na+/K+ exchanging ATPase, EC 3.6.3.9
   ATP [cytosol] + H2O [cytosol] + 2 Potassium [extracellular space] + 3 Sodium [cytosol] => ADP [cytosol] + H+ [cytosol] + 2 Potassium [cytosol] + 3 Sodium [extracellular space] + Phosphate [cytosol]
   Genes: Atp1a1b1 or Atp1a1b2 or Atp1a1b3 or Atp1a1b4
   MetaNetX MNXR102073

45. K+-Cl- cotransport
   Chloride [extracellular space] + Potassium [extracellular space] <=> Chloride [cytosol] + Potassium [cytosol]
   Genes: Slc12a7_1_e
   MetaNetX MNXR100930

46. Bicarbonate transport (Cl-/HCO3- exchange)
   Chloride [cytosol] + Bicarbonate [extracellular space] <=> Chloride [extracellular space] + Bicarbonate [cytosol]
   Genes: Slc4a1_1_e
   MetaNetX MNXR100574

47. GLYt7 LPAREN 211 RPAREN r
   Chloride [extracellular space] + Glycine [extracellular space] + 2 Sodium [extracellular space] <=> Chloride [cytosol] + Glycine [cytosol] + 2 Sodium [cytosol]
   Genes: SLC6A9 or SLC6A9
   MetaNetX MNXR100369

48. Bilirubin monoglucuronide transport via bicarbonate countertransport
   Bilirubin monoglucuronide [extracellular space] + Bicarbonate [cytosol] <=> Bilirubin monoglucuronide [cytosol] + Bicarbonate [extracellular space]
   Genes: SLCO1B3 or SLCO1B1
   MetaNetX MNXR96255

49. Linoleic acid (n-C18:2) transport in via diffusion
   Linoleic acid (all cis C18:2) n-6 [extracellular space] <=> Linoleic acid (all cis C18:2) n-6 [cytosol]
   Rhea 45267, 45266; MetaNetX MNXR101107

50. O2 transport  diffusion
   O2 [extracellular space] <=> O2 [cytosol]
   MetaNetX MNXR102090

51. Malate exchange, diffusion
   L-Malate [extracellular space] <=> L-Malate [cytosol]
   MetaNetX MNXR101367

52. Octadecenoate  n C181  transport in via uniport
   Octadecenoate (n-C18:1) [extracellular space] <=> Octadecenoate (n-C18:1) [cytosol]
   Rhea 33658, 33655; MetaNetX MNXR99110

53. Mannose transport (uniport)
   D-Mannose [extracellular space] <=> D-Mannose [cytosol]
   Genes: Slc2a1_1_e or Slc2a3_1_e
   MetaNetX MNXR101402

54. Oxidized glutathione irreversible active transport (rbc)
   ATP [cytosol] + Oxidized glutathione [cytosol] + H2O [cytosol] => ADP [cytosol] + Oxidized glutathione [extracellular space] + H+ [cytosol] + Phosphate [cytosol]
   MetaNetX MNXR100444

55. Metanephrine secretion via secretory vesicle (ATP driven)
   2 ATP [cytosol] + 2 H2O [cytosol] + 3 Metanephrine [cytosol] => 2 ADP [cytosol] + 2 H+ [cytosol] + 3 Metanephrine [extracellular space] + 2 Phosphate [cytosol]
   MetaNetX MNXR101465

56. Orotic acid transport inout via proton symporter
   H+ [extracellular space] + Orotate C5H3N2O4 [extracellular space] => H+ [cytosol] + Orotate [cytosol]
   MetaNetX MNXR102227

57. L-methionine transport via diffusion (extracellular to cytosol)
   L-Methionine [extracellular space] <=> L-Methionine [cytosol]
   Genes: SLC43A1 or SLC43A2
   MetaNetX MNXR101493

58. Nicotinic acid transport
   Nicotinate [extracellular space] <=> Nicotinate [cytosol]
   MetaNetX MNXR101808

59. Sodium transport (uniport)
   Sodium [extracellular space] <=> Sodium [cytosol]
   Genes: Slc5a3_1_e or Slc5a1_1_e or Slc5a5_1_e
   Rhea 34963, 34966; MetaNetX MNXR101804

60. Nicotinamide acid uptake
   Nicotinamide [extracellular space] <=> Nicotinamide [cytosol]
   MetaNetX MNXR101918

61. L-phenylalanine transport via diffusion (extracellular to cytosol)
   L-Phenylalanine [extracellular space] <=> L-Phenylalanine [cytosol]
   Genes: SLC43A2
   Rhea 27952, 27951; MetaNetX MNXR102637

62. Inorganic phosphate exchange, diffusion
   Phosphate [cytosol] <=> Phosphate [extracellular space]
   Rhea 32824, 32826; MetaNetX MNXR102871

63. Putrescine excretion  cytosol to extracellular
   Putrescine [cytosol] <=> Putrescine [extracellular space]
   MetaNetX MNXR103339

64. Pyridoxamine transport via diffusion
   Pyridoxamine [extracellular space] <=> Pyridoxamine [cytosol]
   Rhea 28468, 28467; MetaNetX MNXR103358

65. Pyridoxine transport via diffusion
   Pyridoxine [extracellular space] <=> Pyridoxine [cytosol]
   Rhea 28472, 28470; MetaNetX MNXR103364

66. Pyridoxal transport via diffusion
   Pyridoxal [extracellular space] <=> Pyridoxal [cytosol]
   Rhea 28462, 28465; MetaNetX MNXR103370

67. Pyruvate transport in via proton symport
   H+ [extracellular space] + Pyruvate [extracellular space] <=> H+ [cytosol] + Pyruvate [cytosol]
   Genes: SLC16A1
   MetaNetX MNXR103385

68. Spermidine excretion  cytosol to extracellular
   Spermidine [cytosol] <=> Spermidine [extracellular space]
   Rhea 35040, 35039; MetaNetX MNXR104495

69. Spermine transport via proton antiport irreversible
   H+ [cytosol] + Spermine C10H30N4 [extracellular space] <=> H+ [extracellular space] + Spermine [cytosol]
   MetaNetX MNXR104501

70. Thiamine monophosphate transport (passive - red blood cell)
   Thiamin monophosphate [extracellular space] <=> Thiamin monophosphate [cytosol]
   MetaNetX MNXR143079

71. Thiamine transprot (passive - red blood cell)
   Thiamin [extracellular space] <=> Thiamin [cytosol]
   MetaNetX MNXR131128

72. Urea transport via facilitate diffusion
   Urea [extracellular space] <=> Urea [cytosol]
   Genes: Slc14a1_1_e
   Rhea 32802, 32799; MetaNetX MNXR105156

73. Uridine facilated transport in cytosol
   Uridine [extracellular space] <=> Uridine [cytosol]
   Genes: Slc29a1_1_e
   MetaNetX MNXR105165

74. Calcium (Ca+2) transport via diffusion (extracellular to periplasm), EC 3.6.3.8
   Calcium [extracellular space] <=> Calcium [cytosol]
   Rhea 29671, 29674; MetaNetX MNXR96436

75. CAATPS
   ATP [cytosol] + 2 Calcium [cytosol] + H2O [cytosol] => ADP [cytosol] + 2 Calcium [extracellular space] + H+ [extracellular space] + Phosphate [cytosol]
   Genes: ATP2B1 or ATP2B4
   MetaNetX MNXR96438

76. Riboflavin transport (ATP dependent)
   ATP [cytosol] + H2O [cytosol] + Riboflavin [extracellular space] => ADP [cytosol] + H+ [cytosol] + Phosphate [cytosol] + Riboflavin [cytosol]
   MetaNetX MNXR104031

77. Riboflavin transport out (ATP dependent)
   ATP [cytosol] + H2O [cytosol] + Riboflavin [cytosol] => ADP [cytosol] + H+ [cytosol] + Phosphate [cytosol] + Riboflavin [extracellular space]
   Genes: ABCG2
   MetaNetX MNXR104032

Genes: Slc29a2_1_e, Slc29a1_1_e, ATP2B1, ATP2B4, Abcc4_1_e, SLC7A3, SLC38A4, SLC38A1, SLC7A1, SLC6A14, SLC38A2, SLC7A2, SLC5A7, SLC43A2, SLC16A1, Slc2a1_1_e, SLCO1B3, SLCO1B1, SLC22A2, SLC22A3, Rhbg_1_e, Rhag_1_e, Slc5a1_1_e, Slc4a1_1_e, Slc2a8_1_e, Slc2a7_1_e, Slc2a11_1_e, Slc2a2_1_e, Slc2a5_1_e, Slc2a3_1_e, Slc2a4_1_e, Slc12a7_1_e, SLC6A9, Atp1a1b1, Atp1a1b2, Atp1a1b3, Atp1a1b4, SLC43A1, Slc5a3_1_e, Slc5a5_1_e, ABCG2, Slc14a1_1_e